2-methyl-4-isothiazolin-3-one
Caenorhabditis elegans, Comparative Toxicogenomics Database, MeSH C011506

Interactions in context:
- OGA-1 protein affects the susceptibility to [5-chloro-2-methyl-4-isothiazolin-3-one co-treated with 2-methyl-4-isothiazolin-3-one] (PMID 31100289)
- OGT-1 protein affects the susceptibility to [5-chloro-2-methyl-4-isothiazolin-3-one co-treated with 2-methyl-4-isothiazolin-3-one] (PMID 31100289)

Effects on cell and tissue processes:
- [5-chloro-2-methyl-4-isothiazolin-3-one co-treated with 2-methyl-4-isothiazolin-3-one] results in decreased ATP biosynthetic process, in Body Regions (PMID 31100289)
- OGT-1 protein affects the reaction [[5-chloro-2-methyl-4-isothiazolin-3-one co-treated with 2-methyl-4-isothiazolin-3-one] results in decreased ATP biosynthetic process], in Body Regions (PMID 31100289)
- [5-chloro-2-methyl-4-isothiazolin-3-one co-treated with 2-methyl-4-isothiazolin-3-one] results in increased fatty acid biosynthetic process, in Body Regions (PMID 31100289)
- OGA-1 protein affects the reaction [[5-chloro-2-methyl-4-isothiazolin-3-one co-treated with 2-methyl-4-isothiazolin-3-one] results in increased fatty acid biosynthetic process], in Body Regions (PMID 31100289)
- OGT-1 protein affects the reaction [[5-chloro-2-methyl-4-isothiazolin-3-one co-treated with 2-methyl-4-isothiazolin-3-one] results in increased fatty acid biosynthetic process], in Body Regions (PMID 31100289)
- [5-chloro-2-methyl-4-isothiazolin-3-one co-treated with 2-methyl-4-isothiazolin-3-one] results in decreased gluconeogenesis, in Body Regions (PMID 31100289)
- OGT-1 protein affects the reaction [[5-chloro-2-methyl-4-isothiazolin-3-one co-treated with 2-methyl-4-isothiazolin-3-one] results in decreased gluconeogenesis], in Body Regions (PMID 31100289)
- [5-chloro-2-methyl-4-isothiazolin-3-one co-treated with 2-methyl-4-isothiazolin-3-one] results in decreased locomotion involved in locomotory behavior, in Body Regions (PMID 31100289)
- OGT-1 protein affects the reaction [[5-chloro-2-methyl-4-isothiazolin-3-one co-treated with 2-methyl-4-isothiazolin-3-one] results in decreased locomotion involved in locomotory behavior], in Body Regions (PMID 31100289)
- [5-chloro-2-methyl-4-isothiazolin-3-one co-treated with 2-methyl-4-isothiazolin-3-one] results in decreased multicellular organism reproduction (PMID 31100289)
- CEH-62 protein affects the reaction [[5-chloro-2-methyl-4-isothiazolin-3-one co-treated with 2-methyl-4-isothiazolin-3-one] results in decreased multicellular organism reproduction] (PMID 31100289)
- DMD-5 protein affects the reaction [[5-chloro-2-methyl-4-isothiazolin-3-one co-treated with 2-methyl-4-isothiazolin-3-one] results in decreased multicellular organism reproduction] (PMID 31100289)
- FKH-2 protein affects the reaction [[5-chloro-2-methyl-4-isothiazolin-3-one co-treated with 2-methyl-4-isothiazolin-3-one] results in decreased multicellular organism reproduction] (PMID 31100289)
- LIM-4 protein affects the reaction [[5-chloro-2-methyl-4-isothiazolin-3-one co-treated with 2-methyl-4-isothiazolin-3-one] results in decreased multicellular organism reproduction] (PMID 31100289)
- NHR-128 protein affects the reaction [[5-chloro-2-methyl-4-isothiazolin-3-one co-treated with 2-methyl-4-isothiazolin-3-one] results in decreased multicellular organism reproduction] (PMID 31100289)
- NHR-137 protein affects the reaction [[5-chloro-2-methyl-4-isothiazolin-3-one co-treated with 2-methyl-4-isothiazolin-3-one] results in decreased multicellular organism reproduction] (PMID 31100289)
- NHR-195 protein affects the reaction [[5-chloro-2-methyl-4-isothiazolin-3-one co-treated with 2-methyl-4-isothiazolin-3-one] results in decreased multicellular organism reproduction] (PMID 31100289)
- NHR-262 protein affects the reaction [[5-chloro-2-methyl-4-isothiazolin-3-one co-treated with 2-methyl-4-isothiazolin-3-one] results in decreased multicellular organism reproduction] (PMID 31100289)
- NHR-278 protein affects the reaction [[5-chloro-2-methyl-4-isothiazolin-3-one co-treated with 2-methyl-4-isothiazolin-3-one] results in decreased multicellular organism reproduction] (PMID 31100289)
- NHR-97 protein affects the reaction [[5-chloro-2-methyl-4-isothiazolin-3-one co-treated with 2-methyl-4-isothiazolin-3-one] results in decreased multicellular organism reproduction] (PMID 31100289)
- OGA-1 protein affects the reaction [[5-chloro-2-methyl-4-isothiazolin-3-one co-treated with 2-methyl-4-isothiazolin-3-one] results in decreased multicellular organism reproduction] (PMID 31100289)
- OGT-1 protein affects the reaction [[5-chloro-2-methyl-4-isothiazolin-3-one co-treated with 2-methyl-4-isothiazolin-3-one] results in decreased multicellular organism reproduction] (PMID 31100289)
- TAF-7.1 protein affects the reaction [[5-chloro-2-methyl-4-isothiazolin-3-one co-treated with 2-methyl-4-isothiazolin-3-one] results in decreased multicellular organism reproduction] (PMID 31100289)
- [5-chloro-2-methyl-4-isothiazolin-3-one co-treated with 2-methyl-4-isothiazolin-3-one] results in increased reactive oxygen species biosynthetic process, in Body Regions (PMID 31100289)
- OGT-1 protein affects the reaction [[5-chloro-2-methyl-4-isothiazolin-3-one co-treated with 2-methyl-4-isothiazolin-3-one] results in increased reactive oxygen species biosynthetic process], in Body Regions (PMID 31100289)
